Automatic matches of the figure's words to Homo sapiens gene names (unchecked): PDC, TLR7, MAVS, MYD88, TRAF3, IRAK1, IRF7, F7, TNF

Caption: Endosomal TLR7 in pDCs can bind single-stranded RNA (including, but not limited to viral genomes), and trigger a MyD88 dependent kinase cascade that leads to the activation of IRF7. The kinases IRAK1 and IKKα are the kinases that directly phosphorylate IRF7, which then translocates to the nucleus to bind the IFN promotors. pDC can produce IFN rapidly and in large quantities due in part to 1) the ability of the sensor (TLR7) to detect pathogen associated molecules even in the absence of viral replication, and 2) the constitutive expression of IRF7.Cytosolic RIG-I binds to ssRNA or dsRNA with 5′-triphosphates, most likely the product of viral transcription, leading to the activation of the IRF3/7 kinases TBK1 and IKKε. RIG-I can also trigger IFN production in response to double-stranded RNA, a structure that may exist as part of viral replication. Prior to infection, cDC do not express IRF7 until IFN (produced either by the cDC itself in response to viral infection, or by neighboring cells) triggers its production. Phosphorylation and nuclear translocation of IRF7 thus occurs several hours after viral infection.When a virus encoding VP35 infects cDCs, the time required by the virus to synthesize the protein allows the immune cell to produce IFN and begin the synthesis of ISGs, including IRF7. Once expressed, VP35 inhibits the kinase activity of IKKε or TBK1, preventing the activation of IRF7. It is also possible that VP35 interferes with the interaction between viral RNA and RIG-I, preventing the detection of viral infection. The failure of VP35 to suppress IFN production from pDCs could be due to its inability to inhibit IKKα or IRAK1.
Paper: Ebolavirus VP35 suppresses IFN production from conventional but not plasmacytoid dendritic cells. Lawrence W. Leung, et al. Immunol Cell Biol. ;89(7):792-802. PMC4148147, F7
Pathway figure: Ebolavirus VP35 suppresses IFN production from conventional but not plasmacytoid dendritic cells
